Reaction: H2O + Dodecanoyl ethanolamide <-> Ethanolamine + Dodecanoate (SABIO-RK)
MetaNetX Reaction: MNXR168677
Rhea Reaction: 45456

Arabidopsis thaliana: fatty acid amide hydrolase (EC 3.5.1.99).
  Dodecanoyl ethanolamide + H2O => Dodecanoate + Ethanolamine; rate law Michaelis-Menten; recombinant; pH 9, 30 °C; kcat 0.26 s^-1, Km(Dodecanoyl ethanolamide) 1.76e-05 M, Vmax 3.861e-06 mol s^-1 g^-1, kcat/Km(Dodecanoyl ethanolamide) 1.5e+04 M^-1 s^-1, concentration(unknown compound) 0.00125 mg/ml, concentration(Dodecanoyl ethanolamide) 0 to 0.0005 M